Naldemedine (USAN/INN)
KEGG drug D10188

Properties
- Formula: C32H34N4O6
- Exact mass: 570.2478
- Mol weight: 570.63

Efficacy
- Anti-emetic, Laxative, Opioid receptor antagonist

Targets
- OPRM1

Pathways of the targets
- Neuroactive ligand-receptor interaction (hsa04080)

Metabolism
- Enzyme: CYP3A4

Interactions
- Drug interaction

Class
- Analgesic
- DG01586  Opioid receptor antagonist
- Gastrointestinal agent
- DG01770  Laxative
- Metabolizing enzyme substrate
- DG01633  CYP3A/CYP3A4 substrate
- DG02913  CYP3A4 substrate

Classification
- Anatomical Therapeutic Chemical (ATC) classification > A ALIMENTARY TRACT AND METABOLISM > A06 DRUGS FOR CONSTIPATION > A06A DRUGS FOR CONSTIPATION > A06AH Peripheral opioid receptor antagonists > A06AH05 Naldemedine
- Drug groups > Analgesic > DG01586  Opioid receptor antagonist > DG01342  Naldemedine
- Drug groups > Gastrointestinal agent > DG01770  Laxative > DG01342  Naldemedine
- Drug groups > Metabolizing enzyme substrate > DG01633  CYP3A/CYP3A4 substrate > DG02913  CYP3A4 substrate > DG01342  Naldemedine
- Target-based classification of drugs > G Protein-coupled receptors > Rhodopsin family > Opioid > OPRM1
- Drug metabolizing enzymes and transporters [br08309.html] > Drug metabolizing enzymes

Comment
- Treatment of opioid-induced gastrointestinal symptoms
- ATC code: A06AH05
- Chemical structure group: DG01342
- Product (DG01342): D10478<JP/US>

Cross-references
- PubChem: 135626906
- LigandBox: D10188
